Sinapyl alcohol (cpd01554) in ModelSEED biochemistry

formula C11H14O4, charge 0, mass 210.0; SMILES COc1cc(/C=C/CO)cc(OC)c1O; InChIKey LZFOPEXOUVTGJS-ONEGZZNKSA-N

Synonyms: (E)-sinapoyl alcohol; (E)-sinapyl alcohol; 4-[(1E)-3-hydroxyprop-1-en-1-yl]-2,6-dimethoxyphenol; Sinapoyl alcohol; sinapyl-alcohol

KEGG C02325; MetaCyc SINAPYL-ALCOHOL; ChEBI 64557

Formed in:
- NADPH + H+ + Sinapaldehyde <=> NADP + Sinapyl alcohol (rxn02758, EC 1.1.1.195)
- S-Adenosyl-L-methionine + 5-Hydroxyconiferyl alcohol <=> S-Adenosyl-homocysteine + H+ + Sinapyl alcohol (rxn04431, EC 2.1.1.68)
Consumed in:
- D-Glucose + Sinapyl alcohol => H2O + Syringin (rxn02574, EC 3.2.1.126)
- UDP-glucose + Sinapyl alcohol => UDP + H+ + Syringin (rxn02575, EC 2.4.1.111)
- Sinapyl alcohol <=> Syringyl lignin (rxn06530, EC 1.11.1.21, 1.11.1.7)
- beta-D-Glucose + Sinapyl alcohol => H2O + Syringin (rxn15412, EC 3.2.1.126)
- Sinapyl alcohol + alpha-D-Glucose => H2O + Syringin (rxn15413, EC 3.2.1.126)
- Sinapyl alcohol + UDP-GLUCOSE => UDP + H+ + Syringin (rxn25285, EC 2.4.1.111)
- Sinapyl alcohol <=> Sinapyl alcohol_biomass (rxn31135)
- Sinapyl alcohol <=> Lignin (rxn31247, EC 1.11.1.7)
- 1.851 Coniferol + 1.587 Sinapyl alcohol + 2.221 p-Coumaryl alcohol <=> Lignin (rxn31595)
- Sinapyl alcohol <=> C02325_biomass (rxn31628)
- Acetyl-CoA + Sinapyl alcohol <=> CoA + (E)-sinapoyl actetate (rxn55726)